RHEA:63044: mevastatin + H2O = mevinic carboxylate + H(+)

Participants:
- mevastatin: CHEBI:34848; formula C23H34O5, charge 0; SMILES CC[C@H](C)C(=O)O[C@H]1CCC=C2C=C[C@H](C)[C@H](CC[C@@H]3C[C@@H](O)CC(=O)O3)[C@H]21
- H2O [water]: CHEBI:15377; formula H2O, charge 0; SMILES O
- mevinic carboxylate [mevinic acid anion]: CHEBI:142050; formula C23H35O6, charge -1; SMILES CC[C@H](C)C(=O)O[C@H]1CCC=C2C=C[C@H](C)[C@H](CC[C@@H](O)C[C@@H](O)CC(=O)[O-])[C@H]21
- H(+) [hydron]: CHEBI:15378; formula H, charge 1; SMILES [H+]
Reaction SMILES (left to right): [H][C@@]12C(=CCC[C@@H]1OC(=O)[C@@H](C)CC)/C=C\[C@H](C)[C@@H]2CC[C@@H]1C[C@@H](O)CC(=O)O1.[H]O[H]>>[H][C@@]12C(=CCC[C@@H]1OC(=O)[C@@H](C)CC)/C=C\[C@H](C)[C@@H]2CC[C@@H](O)C[C@@H](O)CC(=O)[O-].[H+]
Status: approved, chemically balanced.
Comment: This reaction can occur spontaneously.

Literature: PMID:8272408
